1-alkyl 2-acylglycerol 3-phosphate (Homo sapiens): relations recorded in Recon X
The pairs below are inferred automatically from reactions and complexes. Any citations are for those, not for the pair itself.

1-alkyl 2-acylglycerol 3-phosphate is produced from 1-alkylglycerone 3-phosphate(2-).
1-alkyl 2-acylglycerol 3-phosphate is used to produce 1-alkyl-2-acyl-sn-glycerol.